Hedgehog signaling pathway
Mutations in the sonic hedgehog pathway cause macrocephaly-associated conditions due to crosstalk to the PI3K/AKT/mTOR pathway. Steven D. Klein, et al. Am J Med Genet A. ;179(12):2517-2531. PMC7346528, F1

Hedgehog signaling pathway. Initial ligand binding activates hedgehog signaling. Sonic hedgehog binds to the receptor PTCH1, which disrupts the inhibition of cytoplasmic smoothened, allowing it to translocate to the membrane where it is active. Membrane-bound smoothened then activates SUFU, which facilitates the translocation of GLI1–3 into the nucleus. Once in the nucleus, the GLI1–3 transcription factors coordinate the expression of numerous genes. Due to its involvement in numerous sporadic tumor types, inhibitors of the Hh pathway activity have been developed. The two main targets of inhibition are smoothened and GLI1. The main inhibitors are labeled in red

Automatic matches of the figure's words to Homo sapiens gene names (unchecked): SHH, IHH, PTCH2, PTCH1, GLI1, GLI2, GLI3, SUFU, KIF7, DYRK1A
